# fadL, long-chain fatty acid outer membrane transporter (Escherichia coli K-12)

Lipid-related gene in the LIPID MAPS Proteome Database (LMP007610). Gene ID 946820. UniProt P10384.

Synonyms: ECK2338; JW2341; ttr
Summary: FadL is an outer membrane protein involved with the uptake of long-chain fatty acids . [More information is available at EcoCyc: EG10280].
Function: Involved in translocation of long-chain fatty acids across the outer membrane. It is a receptor for the bacteriophage T2. FadL may form a specific channel.
Induction: By long-chain fatty acids. Expression of fadL is under the control of the FadR repressor.
Similarity: Belongs to the OmpP1/FadL family. {ECO:0000305}.
Subcellular Location: Cell outer membrane {ECO:0000269 PubMed:16079137}; Multi-pass membrane protein {ECO:0000269 PubMed:16079137}.
Subunit: Has been isolated from outer membrane preparation as a homodimer.
GO process: long-chain fatty acid transport (IMP)
GO component: cell outer membrane (IEA); integral component of membrane (IEA)
Domains: Toluene_X